Pathway: glycerophospholipid metabolism
Organism: Haemophilus influenzae (strain 86-028NP)

Class: Membrane lipid metabolism

Member: Glycerol-3-phosphate dehydrogenase [NAD(P)+], gene gpsA (NTHI0860), UniProt Q4QMJ1, EC 1.1.1.94
  dihydroxyacetone phosphate + NADH + H(+) => sn-glycerol 3-phosphate + NAD(+) [RHEA:11092]
  dihydroxyacetone phosphate + NADPH + H(+) => sn-glycerol 3-phosphate + NADP(+) [RHEA:11096]
  Location: Cytoplasm
  Evidence for the pathway: by sequence model
